iCW773R: Pyruvate metabolism
Organism: Corynebacterium glutamicum ATCC 13032
7 reactions and 9 genes.
The model file names no subsystems; reactions are grouped by the subsystem or pathway that their identifiers have in BiGG, VMH, KEGG or MetaCyc, so a group may be only a fragment of its pathway.

reaction | equation | compartment | EC | gene rule | PMID
acetate kinase | Acetate + ATP <=> Acetyl phosphate + ADP | cytosol | 2.7.2.1 | CGL_RS13720 | -
phosphotransacetylase | Acetyl-CoA + Phosphate <=> Acetyl phosphate + CoA | cytosol | 2.3.1.8 | Cgl2753 | -
alcohol dehydrogenase (ethanol) | Ethanol + NAD+ <=> Acetaldehyde + H+ + NADH | cytosol | 1.1.1.1 | adhP or CGL_RS01170 | -
acetaldehyde dehydrogenase (acetylating) | Acetaldehyde + CoA + NAD+ <=> Acetyl-CoA + H+ + NADH | cytosol | 1.2.1.10 | CGL_RS01665 | -
Formate-hydrogen lyase | Formate + H+ => CO2 + H2 | cytosol | - | CGL_RS07575 and dusB and CGL_RS11675 | - Closed in the default model.
D-lactate dehydrogenase | D-Lactate + NAD+ <=> H+ + NADH + Pyruvate | cytosol | 1.1.1.28 | dld | -
oxaloacetate decarboxylase | H+ + Oxaloacetate => CO2 + Pyruvate | cytosol | 4.1.1.3 | - | -